Text mining of the figure suggests these Drosophila melanogaster genes: PGRP-SA, pr, PGRP-SD, SPE, PGRP-LB, PGRP-LC, imd

Caption: Induction of Toll and Imd pathway by pathogens. Gram-positive bacteria are recognized by PGRP-SA with the cooperation of GNBP1 and PGRP-SD. This recognition results in activation of a proteolytic cascade culminating in the cleavage of Spaetzle via the serine protease Spaetzle Processing Enzyme (SPE). Dimeric cleaved Spaetzle binds to the Toll receptor, activating the intracellular signaling cascade shown in . Fungi are recognized by GNBP3 and induce a proteolytic cascade, which also activates SPE. Entomopathogenic fungi have been shown to also activate the Toll pathway through secreted proteases, which activate the circulating zymogen Persephone (virulence factor). Gram-negative bacteria are directly detected by the transmembrane receptor PGRP-LC, which recognizes the DAP-type peptidoglycan. The amidase PGRP-LB and PGRP-SC degrade PGN to nonimmunogenic moieties ().
Paper: NF-κB in the Immune Response of Drosophila. Charles Hetru, et al. Cold Spring Harb Perspect Biol. 2009 Dec;1(6):a000232. PMC2882123, F4
Pathway figure: Induction of Toll and Imd pathway by pathogens
